Notch signaling pathway: architecture, disease, and therapeutics
Notch signaling pathway: architecture, disease, and therapeutics. Binghan Zhou, et al. Signal Transduct Target Ther. 2022;7:95. PMC8948217, F3

The role of NOTCH signaling in body development and damage repair. NOTCH signaling is involved in regulating the differentiation and function of stem cells, affecting organ production and damage repair. a NOTCH signaling promotes the self-renewal of stem cells, induces multipotent progenitors for lineage selection, and generates different terminal cells; when the organ is damaged, cell type A is damaged and destroyed, and the stimulated cell type B rapidly upregulates the expression of NOTCH signaling to promote their own proliferation, and is partially redifferentiated into cell type A. b Highly activated NOTCH induces the expression of bile duct cell-enriched transcription factors and promotes the differentiation of multipotent hepatocyte progenitors into bile duct epithelial cells. c In liver injury, BEC are damaged and destroyed. NOTCH signaling is highly expressed in hepatocytes, which are further transformed into biphenotypic cells, which manifests the biliary tract morphology, and finally generate new BEC (BEC’) to form small tubular structures. HPC, hematopoietic progenitor cell; BEC, bile duct epithelial cell; SOX9, SRY-related high-mobility group box 9; HNF, hepatocyte nuclear factor

Automatic matches of the figure's words to Homo sapiens gene names (unchecked): HNF1B, SOX9, HNF1A
Automatic matches of the figure's words to Mus musculus gene names (unchecked): hpc, Hnf1b, Sox9, Hnf1a
